A glycan

[Properties]
  Mass: 568.5
  Composition: (Gal)1 (Glc)1 (LFuc)1 (S)1

Name of this glycan: (Gal)1 (Glc)1 (LFuc)1 (S)1
KEGG glycan G02517

[Cross-references]
  CCSD
  GlyTouCan: G64305UV
  JCGGDB: JCGG-STR009538
